iG2583_1286: penicillin breakdown
Organism: Escherichia coli O55:H7 str. CB9615
2 reactions and 4 genes.

1. Penicillin transport via outer membrane porin
   Penicillin G [extracellular space] <=> Penicillin G [periplasm]
   Genes: phoE or ompF or ompN or ompC
   MetaNetX MNXR102484

2. 6 aminopenicillanic acid transport via outer membrane porin
   6 Aminopenicillanic acid [extracellular space] <=> 6 Aminopenicillanic acid [periplasm]
   Genes: phoE or ompF or ompN or ompC
   MetaNetX MNXR95094

Genes: phoE, ompF, ompN, ompC